# FIP1L1
Organism: Homo sapiens
Identifier: Q6UN15
Protein name: Pre-mRNA 3'-end-processing factor FIP1

Regulation collected from pathway and interaction resources:
- Signalling regulators without a cited paper, each activates FIP1L1: AKT1, PRKACA, SGK3, STK17A [PhosphoNetworks, Wang]; PRKCA [Wang]
- Signalling regulators without a cited paper, each acts on FIP1L1: SRC [PhosphoSite, iPTMnet, phosphoELM]
- AR (Androgen receptor) regulates transcription of FIP1L1 [HTRIdb; PMID 20610535]
- FOXP3 (Forkhead box protein P3) regulates transcription of FIP1L1 [HTRIdb; PMID 20554955]
- Small molecules without a cited paper, each acts on FIP1L1: 5291 [CancerDrugsDB]
- Phosphorylation at Tyr110 by SRC [PhosphoSite, phosphoELM]
- Binding partners, no direction known: CPSF4 [HINT, HPRD, IntAct, SPIKE; PMID 14749727, 26496610, 33122294, 33961781, 36073787, 16189514]; WWOX [DOMINO, SPIKE; PMID 16055720]

Intercellular roles and location: extracellular, intracellular, transmembrane